One subsystem of Imam2011_RhodobacterSphaeroides_MetabolicNetwork (BioModels MODEL1106220000), a genome-scale metabolic model of Cereibacter sphaeroides: 13 reactions and 11 genes.

1. 2-dehydro-3-deoxyphosphooctonate aldolase
   Phosphoenolpyruvate + D-Arabinose5-phosphate + H2O → 3-Deoxy-D-manno-octulosonate8-phosphate + Orthophosphate  (cytosol)
   Genes: RSP_3849

2. RXN0462
   3-Deoxy-D-manno-octulosonate8-phosphate + H2O → 3-Deoxy-D-manno-octulosonate + Orthophosphate  (cytosol)
   Genes: ?

3. 3-deoxy-manno-octulosonate cytidylyltransferase
   Diphosphate + CMP-3-deoxy-D-manno-octulosonate ⇌ CTP + 3-Deoxy-D-manno-octulosonate  (cytosol)
   Genes: RSP_1160

4. UDP-2,3-diacylglucosamine hydrolase
   UDP-2,3-bis(3-hydroxytetradecanoyl)glucosamine + H2O → 2,3-Bis(3-hydroxytetradecanoyl)-beta-D-glucosaminyl1-phosphate + UMP + 2 H  (cytosol)
   Genes: ?

5. lipid-A-disaccharide synthase
   UDP-2,3-bis(3-hydroxytetradecanoyl)glucosamine + 2,3-Bis(3-hydroxytetradecanoyl)-beta-D-glucosaminyl1-phosphate ⇌ UDP + 2,3,2',3'-Tetrakis(3-hydroxytetradecanoyl)-D-glucosaminyl-1,6-beta- + H  (cytosol)
   Genes: RSP_2716

6. tetraacyldisaccharide 4'-kinase
   ATP + 2,3,2',3'-Tetrakis(3-hydroxytetradecanoyl)-D-glucosaminyl-1,6-beta- + H ⇌ ADP + 2,3,2'3'-Tetrakis(3-hydroxytetradecanoyl)-D-glucosaminyl-1,6-beta-D-  (cytosol)
   Genes: RSP_1462

7. putative 3-deoxy-D-manno-octulosonic-acid transferase (KDO transferase)
   2,3,2'3'-Tetrakis(3-hydroxytetradecanoyl)-D-glucosaminyl-1,6-beta-D- + CMP-3-deoxy-D-manno-octulosonate ⇌ 3-Deoxy-D-manno-octulosonyl-lipidIV(A) + CMP + 3 H  (cytosol)
   Genes: RSP_1461 or RSP_2394

8. putative 3-deoxy-D-manno-octulosonic-acid transferase (KDO transferase)
   3-Deoxy-D-manno-octulosonyl-lipidIV(A) + CMP-3-deoxy-D-manno-octulosonate ⇌ Di[3-deoxy-D-manno-octulosonyl]-lipidIV(A) + CMP + H  (cytosol)
   Genes: RSP_1461 or RSP_2394

9. putative lipid A biosynthesis lauroyl acyltransferase
   Dodecanoyl-[acyl-carrierprotein] + Di[3-deoxy-D-manno-octulosonyl]-lipidIV(A) ⇌ Lauroyl-KDO2-lipidIV(A) + Acyl-carrierprotein + H  (cytosol)
   Genes: RSP_2219

10. Lipopolysaccharide biosynthesis
   3 Sedoheptulose7-phosphate + 2 Phosphatidylethanolamine + Lauroyl-KDO2-lipidIV(A) + Tetradecanoyl-[acp] + 3 CMP-3-deoxy-D-manno-octulosonate + 2 UDP-glucose + 6 ATP + 3 H2O → 2 1,2-Diacyl-sn-glycerol + Acyl-carrierprotein + CMP + 2 CDP + 2 UDP + LPS + 11 H + 9 ADP + 3 Orthophosphate + 3 Diphosphate  (cytosol)

11. UDP-N-acetylglucosamine acyltransferase
   (3R)-3-Hydroxytetradecanoyl-[acyl-carrierprotein] + UDP-N-acetyl-D-glucosamine ⇌ Acyl-carrierprotein + UDP-3-O-(3-hydroxytetradecanoyl)-N-acetylglucosamine + H  (cytosol)
   Genes: RSP_2714

12. UDP-3-O-[3-hydroxymyristoyl] glucosamine N-acyltransferase
   UDP-2,3-bis(3-hydroxytetradecanoyl)glucosamine + Acyl-carrierprotein + 2 H ⇌ UDP-3-O-(3-hydroxytetradecanoyl)-D-glucosamine + (3R)-3-Hydroxytetradecanoyl-[acyl-carrierprotein]  (cytosol)
   Genes: RSP_2775

13. UDP-3-O-[3-hydroxymyristoyl] N-acetylglucosamine deacetylase
   UDP-3-O-(3-hydroxytetradecanoyl)-N-acetylglucosamine + H2O ⇌ UDP-3-O-(3-hydroxytetradecanoyl)-D-glucosamine + Acetate  (cytosol)
   Genes: RSP_2115

Genes: RSP_2714, RSP_2115, RSP_2775, RSP_2716, RSP_1462, RSP_3849, RSP_1160, RSP_1461, RSP_2394, RSP_2219, ?

Subsystem: Lipopolysaccharide biosynthesis